One subsystem of hanpo-GEM, a genome-scale metabolic model of Ogataea polymorpha: 31 reactions and 8 genes.

- D-glucose 6-phosphate → 1D-myo-inositol 1-phosphate in the cytoplasm. myo-inositol-1-phosphate synthase (EC 5.5.1.4), encoded by Hanpo2_51202.
- 1D-myo-inositol 1-phosphate + H2O → myo-inositol + phosphate in the cytoplasm. myo-inositol 1-phosphatase (EC 3.1.3.25), encoded by INM2 or INM1. PMID 10844654.
- dihydroxyacetone phosphate ⇌ glyceraldehyde 3-phosphate in the cytoplasm. triose-phosphate isomerase (EC 5.3.1.1), encoded by Hanpo2_44849. PMID 6759603.
- 1-phosphatidyl-1D-myo-inositol (1-16:0, 2-16:1) + ATP → H+ + ADP + 1-phosphatidyl-1D-myo-inositol 3-phosphate (1-16:0, 2-16:1) in the vacuolar membrane. phosphatidylinositol 3-kinase (1-16:0, 2-16:1), vacuolar membrane (EC 2.7.1.137, 2.7.11.1), encoded by OLD_sce_YBR097W and Hanpo2_93981. PMID 22345606.
- ATP + 1-phosphatidyl-1D-myo-inositol (1-16:1, 2-16:1) → H+ + ADP + 1-phosphatidyl-1D-myo-inositol 3-phosphate (1-16:1, 2-16:1) in the vacuolar membrane. phosphatidylinositol 3-kinase (1-16:1, 2-16:1), vacuolar membrane (EC 2.7.1.137, 2.7.11.1), encoded by OLD_sce_YBR097W and Hanpo2_93981. PMID 22345606.
- ATP + 1-phosphatidyl-1D-myo-inositol (1-18:0, 2-16:1) → H+ + ADP + 1-phosphatidyl-1D-myo-inositol 3-phosphate (1-18:0, 2-16:1) in the vacuolar membrane. phosphatidylinositol 3-kinase (1-18:0, 2-16:1), vacuolar membrane (EC 2.7.1.137, 2.7.11.1), encoded by OLD_sce_YBR097W and Hanpo2_93981. PMID 22345606.
- ATP + 1-phosphatidyl-1D-myo-inositol (1-18:1, 2-16:1) → H+ + ADP + 1-phosphatidyl-1D-myo-inositol 3-phosphate (1-18:1, 2-16:1) in the vacuolar membrane. phosphatidylinositol 3-kinase (1-18:1, 2-16:1), vacuolar membrane (EC 2.7.1.137, 2.7.11.1), encoded by OLD_sce_YBR097W and Hanpo2_93981. PMID 22345606.
- ATP + 1-phosphatidyl-1D-myo-inositol (1-16:0, 2-18:1) → H+ + ADP + 1-phosphatidyl-1D-myo-inositol 3-phosphate (1-16:0, 2-18:1) in the vacuolar membrane. phosphatidylinositol 3-kinase (1-16:0, 2-18:1), vacuolar membrane (EC 2.7.1.137, 2.7.11.1), encoded by OLD_sce_YBR097W and Hanpo2_93981. PMID 22345606.
- ATP + 1-phosphatidyl-1D-myo-inositol (1-16:1, 2-18:1) → H+ + ADP + 1-phosphatidyl-1D-myo-inositol 3-phosphate (1-16:1, 2-18:1) in the vacuolar membrane. phosphatidylinositol 3-kinase (1-16:1, 2-18:1), vacuolar membrane (EC 2.7.1.137, 2.7.11.1), encoded by OLD_sce_YBR097W and Hanpo2_93981. PMID 22345606.
- ATP + 1-phosphatidyl-1D-myo-inositol (1-18:0, 2-18:1) → H+ + ADP + 1-phosphatidyl-1D-myo-inositol 3-phosphate (1-18:0, 2-18:1) in the vacuolar membrane. phosphatidylinositol 3-kinase (1-18:0, 2-18:1), vacuolar membrane (EC 2.7.1.137, 2.7.11.1), encoded by OLD_sce_YBR097W and Hanpo2_93981. PMID 22345606.
- ATP + 1-phosphatidyl-1D-myo-inositol (1-18:1, 2-18:1) → H+ + ADP + 1-phosphatidyl-1D-myo-inositol 3-phosphate (1-18:1, 2-18:1) in the vacuolar membrane. phosphatidylinositol 3-kinase (1-18:1, 2-18:1), vacuolar membrane (EC 2.7.1.137, 2.7.11.1), encoded by OLD_sce_YBR097W and Hanpo2_93981. PMID 22345606.
- H2O + 1-phosphatidyl-1D-myo-inositol 4,5-bisphosphate (1-16:0, 2-16:1) → H+ + diglyceride (1-16:0, 2-16:1) + 1D-myo-inositol 1,4,5-trisphosphate in the cytoplasm. PI 4,5-P2 phospholipase C (1-16:0, 2-16:1), cytoplasm (EC 3.1.4.11), encoded by Hanpo2_101240. PMID 17382260.
- H2O + 1-phosphatidyl-1D-myo-inositol 4,5-bisphosphate (1-16:1, 2-16:1) → H+ + 1D-myo-inositol 1,4,5-trisphosphate + diglyceride (1-16:1, 2-16:1) in the cytoplasm. PI 4,5-P2 phospholipase C (1-16:1, 2-16:1), cytoplasm (EC 3.1.4.11), encoded by Hanpo2_101240. PMID 17382260.
- H2O + 1-phosphatidyl-1D-myo-inositol 4,5-bisphosphate (1-18:0, 2-16:1) → H+ + 1D-myo-inositol 1,4,5-trisphosphate + diglyceride (1-18:0, 2-16:1) in the cytoplasm. PI 4,5-P2 phospholipase C (1-18:0, 2-16:1), cytoplasm (EC 3.1.4.11), encoded by Hanpo2_101240. PMID 17382260.
- H2O + 1-phosphatidyl-1D-myo-inositol 4,5-bisphosphate (1-18:1, 2-16:1) → H+ + 1D-myo-inositol 1,4,5-trisphosphate + diglyceride (1-18:1, 2-16:1) in the cytoplasm. PI 4,5-P2 phospholipase C (1-18:1, 2-16:1), cytoplasm (EC 3.1.4.11), encoded by Hanpo2_101240. PMID 17382260.
- H2O + 1-phosphatidyl-1D-myo-inositol 4,5-bisphosphate (1-16:0, 2-18:1) → H+ + 1D-myo-inositol 1,4,5-trisphosphate + diglyceride (1-16:0, 2-18:1) in the cytoplasm. PI 4,5-P2 phospholipase C (1-16:0, 2-18:1), cytoplasm (EC 3.1.4.11), encoded by Hanpo2_101240. PMID 17382260.
- H2O + 1-phosphatidyl-1D-myo-inositol 4,5-bisphosphate (1-16:1, 2-18:1) → H+ + 1D-myo-inositol 1,4,5-trisphosphate + diglyceride (1-16:1, 2-18:1) in the cytoplasm. PI 4,5-P2 phospholipase C (1-16:1, 2-18:1), cytoplasm (EC 3.1.4.11), encoded by Hanpo2_101240. PMID 17382260.
- H2O + 1-phosphatidyl-1D-myo-inositol 4,5-bisphosphate (1-18:0, 2-18:1) → H+ + 1D-myo-inositol 1,4,5-trisphosphate + diglyceride (1-18:0, 2-18:1) in the cytoplasm. PI 4,5-P2 phospholipase C (1-18:0, 2-18:1), cytoplasm (EC 3.1.4.11), encoded by Hanpo2_101240. PMID 17382260.
- H2O + 1-phosphatidyl-1D-myo-inositol 4,5-bisphosphate (1-18:1, 2-18:1) → H+ + 1D-myo-inositol 1,4,5-trisphosphate + diglyceride (1-18:1, 2-18:1) in the cytoplasm. PI 4,5-P2 phospholipase C (1-18:1, 2-18:1), cytoplasm (EC 3.1.4.11), encoded by Hanpo2_101240. PMID 17382260.
- H2O + 1-phosphatidyl-1D-myo-inositol 4,5-bisphosphate (1-16:0, 2-16:1) → 1D-myo-inositol 1,4,5-trisphosphate + H+ + diglyceride (1-16:0, 2-16:1) in the nucleus. PI 4,5-P2 phospholipase C (1-16:0, 2-16:1), nucleus (EC 3.1.4.11), encoded by Hanpo2_101240. PMID 17382260.
- 1D-myo-inositol 1,4,5-trisphosphate + ATP + H+ → 1D-myo-inositol 1,4,5,6-tetrakisphosphate + ADP in the nucleus. inositol-1,4,5-triphosphate 6-kinase, nucleus (EC 2.7.1.151), encoded by Hanpo2_15319. PMID 11956213.
- 1D-myo-inositol 1,4,5,6-tetrakisphosphate + ATP + H+ → ADP + myo-inositol 1,3,4,5,6-pentakisphosphate in the nucleus. inositol-1,4,5,6- tetrakisphosphate 3-kinase, nucleus (EC 2.7.1.151), encoded by Hanpo2_15319. PMID 11956213.
- 1D-myo-inositol 1,4,5-trisphosphate + ATP + H+ → 1D-myo-inositol 1,3,4,5-tetrakisphosphate + ADP in the nucleus. inositol-1,4,5-trisphosphate 3-kinase, nucleus (EC 2.7.1.151), encoded by Hanpo2_15319. PMID 11956213.
- 1D-myo-inositol 1,3,4,5-tetrakisphosphate + ATP + H+ → ADP + myo-inositol 1,3,4,5,6-pentakisphosphate in the nucleus. inositol-1,3,4,5-triphosphate 6-kinase, nucleus (EC 2.7.1.151), encoded by Hanpo2_15319. PMID 11956213.
- H2O + 1-phosphatidyl-1D-myo-inositol 4,5-bisphosphate (1-16:1, 2-16:1) → 1D-myo-inositol 1,4,5-trisphosphate + H+ + diglyceride (1-16:1, 2-16:1) in the nucleus. PI 4,5-P2 phospholipase C (1-16:1, 2-16:1), nucleus (EC 3.1.4.11), encoded by Hanpo2_101240. PMID 17382260.
- H2O + 1-phosphatidyl-1D-myo-inositol 4,5-bisphosphate (1-18:0, 2-16:1) → 1D-myo-inositol 1,4,5-trisphosphate + H+ + diglyceride (1-18:0, 2-16:1) in the nucleus. PI 4,5-P2 phospholipase C (1-18:0, 2-16:1), nucleus (EC 3.1.4.11), encoded by Hanpo2_101240. PMID 17382260.
- H2O + 1-phosphatidyl-1D-myo-inositol 4,5-bisphosphate (1-18:1, 2-16:1) → 1D-myo-inositol 1,4,5-trisphosphate + H+ + diglyceride (1-18:1, 2-16:1) in the nucleus. PI 4,5-P2 phospholipase C (1-18:1, 2-16:1), nucleus (EC 3.1.4.11), encoded by Hanpo2_101240. PMID 17382260.
- H2O + 1-phosphatidyl-1D-myo-inositol 4,5-bisphosphate (1-16:0, 2-18:1) → 1D-myo-inositol 1,4,5-trisphosphate + H+ + diglyceride (1-16:0, 2-18:1) in the nucleus. PI 4,5-P2 phospholipase C (1-16:0, 2-18:1), nucleus (EC 3.1.4.11), encoded by Hanpo2_101240. PMID 17382260.
- H2O + 1-phosphatidyl-1D-myo-inositol 4,5-bisphosphate (1-16:1, 2-18:1) → 1D-myo-inositol 1,4,5-trisphosphate + H+ + diglyceride (1-16:1, 2-18:1) in the nucleus. PI 4,5-P2 phospholipase C (1-16:1, 2-18:1), nucleus (EC 3.1.4.11), encoded by Hanpo2_101240. PMID 17382260.
- H2O + 1-phosphatidyl-1D-myo-inositol 4,5-bisphosphate (1-18:0, 2-18:1) → 1D-myo-inositol 1,4,5-trisphosphate + H+ + diglyceride (1-18:0, 2-18:1) in the nucleus. PI 4,5-P2 phospholipase C (1-18:0, 2-18:1), nucleus (EC 3.1.4.11), encoded by Hanpo2_101240. PMID 17382260.
- H2O + 1-phosphatidyl-1D-myo-inositol 4,5-bisphosphate (1-18:1, 2-18:1) → 1D-myo-inositol 1,4,5-trisphosphate + H+ + diglyceride (1-18:1, 2-18:1) in the nucleus. PI 4,5-P2 phospholipase C (1-18:1, 2-18:1), nucleus (EC 3.1.4.11), encoded by Hanpo2_101240. PMID 17382260.

Genes: Hanpo2_15319, INM2, INM1, Hanpo2_51202, Hanpo2_44849, OLD_sce_YBR097W, Hanpo2_93981, Hanpo2_101240

Subsystem: Inositol phosphate metabolism